Curated chemical-gene interactions, Comparative Toxicogenomics Database
Organism: Homo sapiens

The compound results in decreased activity of protein:
- CYP1A1 (PMID 39580082)

Compound: tasquinimod (MeSH C516109)
